Plod3 (MGI:MGI:1347008)
Organism: Mus musculus
Type: Gene Ontology causal activity model

Annotated activities:
- Plod3 acts causally upstream of or within collagen metabolic process [PMID 27435297]
- Plod3 acts causally upstream of or within basement membrane assembly [PMID 16467571]
- Plod3 acts causally upstream of or within collagen fibril organization [PMID 16467571]
- Plod3 acts causally upstream of or within intracellular protein localization [PMID 16467571]
- Plod3 acts causally upstream of or within peptidyl-lysine hydroxylation [PMID 27435297]
- Plod3 acts causally upstream of or within vasodilation [PMID 16467571]
- Plod3 acts causally upstream of or within neural tube development [PMID 16467571]
- Plod3 acts causally upstream of or within epidermis morphogenesis [PMID 16467571]
- Plod3 acts causally upstream of or within lung morphogenesis [PMID 16467571]
- Plod3 acts causally upstream of or within endothelial cell morphogenesis [PMID 16467571]
- Plod3 acts causally upstream of or within in utero embryonic development [PMID 16467571]
- Plod3 has procollagen glucosyltransferase activity [PMID 16467571]
- Plod3 has procollagen-lysine 5-dioxygenase activity [PMID 16467571]
Other statements:
- Plod3 (located in Golgi apparatus) [PMID 27435297]
- Plod3 (located in extracellular matrix) [PMID 27435297]
- Plod3 (located in trans-Golgi network) [PMID 27435297]